# C1a-C1b:*-C6a:C1b-C1b
KEGG reaction class RC03514 (atom-type changes at the reaction centre, the different atoms and the matched atoms)

Substrate-product pairs
- Long-chain fatty acid / Long-chain alkane

Reactions
- Long-chain fatty acid + hn <=> Long-chain alkane + CO2 (R11915)
